MNXR206397: reaction in the MetaNetX namespace

Reaction: (9E)-tetradecenoic acid (MNXM1364443) + 1-(7Z-tetradecenoyl)-sn-glycero-3-phosphate(2-) (MNXM91053) = 1,2-di-(7Z-tetradecenoyl)-sn-glycero-3-phosphate(2-) (MNXM1413264) + H2O (WATER)
Mass and charge balanced.
Compounds:
- (9E)-tetradecenoic acid (MNXM1364443; chebi:131381), C14H26O2, charge 0, SMILES CCCC/C=C/CCCCCCCC(=O)O
- 1-(7Z-tetradecenoyl)-sn-glycero-3-phosphate(2-) (MNXM91053; chebi:234301), C17H31O7P, charge -2, SMILES CCCCCC/C=C\CCCCCC(=O)OC[C@@H](O)COP(=O)([O-])[O-]
- 1,2-di-(7Z-tetradecenoyl)-sn-glycero-3-phosphate(2-) (MNXM1413264; chebi:234292), C31H55O8P, charge -2, SMILES CCCCCC/C=C\CCCCCC(=O)OC[C@H](COP(=O)([O-])[O-])OC(=O)CCCCC/C=C\CCCCCC
- H2O (WATER; mnx:WATER), H2O, charge 0, SMILES [H]O[H]

The same reaction in each source database:
- VMH PLIPA2A141: Water + 1,2-ditetradec-7-enoyl-sn-glycerol 3-phosphate => h + 1-tetradec-7-enoyl-sn-glycerol 3-phosphate + tetradecenoate (n-C14:1)
